FYN-HTR6 complex
Homo sapiens, CORUM

Activation of human 5-hydroxytryptamine receptor 6 (5-HT6R) activated the extracellular signal-regulated kinase1/2 via an Fyn-dependent pathway (PMID: 17189269).

Functions: G protein-coupled receptor signaling pathway; serotonin receptor signaling pathway; membrane; regulation of ERK1 and ERK2 cascade
Disease: The human 5-hydroxytryptamine receptor 6 (5-HT6R) is abundantly distributed in the limbic region, which participates in the control of mood and emotion and is involved in nervous system diseases such as depression and Alzheimer disease (PMID: 17189269).
Cell line: HEK293 cells; CHO/K-1 cells
Purification: coimmunoprecipitation; gst pull down
Reference: PMID 17189269

Subunits (2):
- HTR6 (5-hydroxytryptamine receptor 6): 5-hydroxytryptamine receptor 6
- FYN (FYN proto-oncogene, Src family tyrosine kinase): Tyrosine-protein kinase Fyn
